A human signalling or metabolic network element (an asterisk marks a variant)

[Definition]
(TUBA+TUBB) -| ARHGEF2 -> RHOA -> ROCK1/2

[Steps]
(1) (TUBA+TUBB) ((TUBA1A, TUBA1B, TUBA1C, TUBA3C, TUBA3D, TUBA3E, TUBA4A, TUBA8)+(TUBB, TUBB1, TUBB2A, TUBB2B, TUBB3, TUBB4A, TUBB4B, TUBB6, TUBB8)) inhibits ARHGEF2.
(2) ARHGEF2 activates RHOA.
(3) RHOA activates ROCK1/2 (ROCK1, ROCK2).

[Genes]
* TUBA1A; tubulin alpha 1a (GeneID 7846)
* TUBA1B; tubulin alpha 1b (GeneID 10376)
* TUBA1C; tubulin alpha 1c (GeneID 84790)
* TUBA3C; tubulin alpha 3c (GeneID 7278)
* TUBA3D; tubulin alpha 3d (GeneID 113457)
* TUBA3E; tubulin alpha 3e (GeneID 112714)
* TUBA4A; tubulin alpha 4a (GeneID 7277)
* TUBA8; tubulin alpha 8 (GeneID 51807)
* TUBB; tubulin beta class I (GeneID 203068)
* TUBB1; tubulin beta 1 class VI (GeneID 81027)
* TUBB2A; tubulin beta 2A class IIa (GeneID 7280)
* TUBB2B; tubulin beta 2B class IIb (GeneID 347733)
* TUBB3; tubulin beta 3 class III (GeneID 10381)
* TUBB4A; tubulin beta 4A class IVa (GeneID 10382)
* TUBB4B; tubulin beta 4B class IVb (GeneID 10383)
* TUBB6; tubulin beta 6 class V (GeneID 84617)
* TUBB8; tubulin beta 8 class VIII (GeneID 347688)
* ARHGEF2; Rho/Rac guanine nucleotide exchange factor 2 (GeneID 9181)
* RHOA; ras homolog family member A (GeneID 387)
* ROCK1; Rho associated coiled-coil containing protein kinase 1 (GeneID 6093)
* ROCK2; Rho associated coiled-coil containing protein kinase 2 (GeneID 9475)

Name of this network: Microtubule-RHOA signaling pathway
KEGG network element N01285, Homo sapiens
Type: Reference

[Network maps]
* Pathogenic Escherichia coli (nt06180)

[References]
* Krendel M et al. Nucleotide exchange factor GEF-H1 mediates cross-talk between microtubules and the actin cytoskeleton. Nat Cell Biol 4:294-301 (2002) doi:10.1038/ncb773
* Birkenfeld J et al. Cellular functions of GEF-H1, a microtubule-regulated Rho-GEF: is altered GEF-H1 activity a crucial determinant of disease pathogenesis? Trends Cell Biol 18:210-9 (2008) doi:10.1016/j.tcb.2008.02.006
* Azoitei ML et al. Spatiotemporal dynamics of GEF-H1 activation controlled by microtubule- and Src-mediated pathways. J Cell Biol 218:3077-3097 (2019) doi:10.1083/jcb.201812073
